L-arabinose degradation via L-ribulose in Escherichia coli (strain SMS-3-5 / SECEC)

Class: Carbohydrate degradation

Sub-pathway: D-xylulose 5-phosphate from L-arabinose (bacterial route)
Step 1 of 3: L-arabinose isomerase, gene araA (EcSMS35_0064), UniProt B1LFZ6, EC 5.3.1.4
  beta-L-arabinopyranose = L-ribulose [RHEA:14821]
  Cofactors: Mn(2+)
  Evidence for the pathway: by sequence model
Step 2 of 3: Ribulokinase, gene araB (EcSMS35_0065), UniProt B1LFZ7, EC 2.7.1.16
  D-ribulose + ATP = D-ribulose 5-phosphate + ADP + H(+) [RHEA:17601]
  L-ribulose + ATP = L-ribulose 5-phosphate + ADP + H(+) [RHEA:22072]
  Evidence for the pathway: by sequence model
